E2F4 antisense
Homo sapiens, OmniPath curated lncRNA targets

Targets, direction not stated (1):
- TCF4 (transcription factor 4): lncrnadb; PMID 17121828
